Type: protein
Organism: Homo sapiens

Curated causal relations that act on it:
- RAD23B (Lysine-specific demethylase RAD23B) up-regulates the activity of [this protein] by binding.
  Evidence (PMID 24086043): GG-NER is initiated by the GG-NER specific factor XPC-RAD23B, in some cases with the help of UV-DDB (UV-damaged DNA-binding protein). TC-NER is initiated by RNA polymerase stalled at a lesion with the help of TC-NER specific factors CSA, CSB, and XAB2. Both pathways require the core NER factors to complete the excision process The core NER dual incision reaction has been reconstituted in vitro with purified factors using XPC-RAD23B, TFIIH, XPA, RPA, XPG, and ERCC1-XPF (Aboussekhra et al. 1995; Mu et al. 1995; Araujo et al. 2000). The core NER dual incision reaction has been reconstituted in vitro with purified factors using XPC-RAD23B, TFIIH, XPA, RPA, XPG, and ERCC1-XPF (Aboussekhra et al. 1995; Mu et al. 1995; Araujo et al. 2000). Functional studies revealed that XPC-RAD23B is the initial damage recognition factor in this system, as the presence of XPC-RAD23B is required for assembly of the other core NER factors and progression through the NER pathway both in vitro and in vivo
- PAK1 (Serine/threonine-protein kinase PAK 1) up-regulates the activity of [this protein] by phosphorylation at Thr180 (LSHTSGGtQSKVVPI), Ser135 (APPAPAAsPAASSRP).
  Evidence (PMID 33704464; Homo sapiens): In this article, we found that Ser-135 and Thr-180 of [this protein] are directly phosphorylated by PAK1 in a DOCK7-Rac1/Cdc42-dependent manner. We further explored the biological role of PAK1 in replication stress and found that depletion of PAK1 resulted in decreased [this protein] and RPA2 chromatin loading and RPA2 foci formation ( Figure 4I-K ) .
- PRPF19 (Pre-mRNA-processing factor 19) up-regulates the activity of [this protein] by polyubiquitination.
  Evidence (PMID 24332808; Homo sapiens, HeLa cell): PRP19 is a ubiquitin ligase involved in pre-mRNA splicing and the DNA damage response (DDR). PRP19 ubiquitylates RPA and promotes ATRIP recruitment.
- ACD (Adrenocortical dysplasia protein homolog) down-regulates the activity of [this protein] by binding; acting in Shelterin complex.
  Evidence (PMID 18680434): The current model for how telomeres repress ATR signaling proposes that POT1/TPP1 prevents the binding of RPA to the single-stranded telomeric DNA
- POT1 (Protection of telomeres protein 1) down-regulates the activity of [this protein] by binding; acting in Shelterin complex.
  Evidence (PMID 18680434): The current model for how telomeres repress ATR signaling proposes that POT1/TPP1 prevents the binding of RPA to the single-stranded telomeric DNA

Regulated entity: RPA1
Identifier: P27694
Protein name: Replication protein A 70 kDa DNA-binding subunit